Pathway figure: Schematics of canonical urea pathway, including cell compartmentalization
Paper: Common origin of ornithine–urea cycle in opisthokonts and stramenopiles. Aleš Horák, et al. Sci Rep. 2020;10:16687. PMC7542463, F1
Text mining of the figure suggests these Homo sapiens genes: OTC

Caption: Schematics of canonical urea pathway, including cell compartmentalization. Red arrows denote key enzymes of the pathway, which are subject of this study, while blue arrows list enzymes downstream of OUC. Yellow ellipses show key metabolites of the cycle, white (and red) ellipses list upstream and downstream metabolites. CPS carbamoyl phosphate synthetase, OTC ornithine transcarbamylase, ASuS argininosuccinate synthase, ASL argininosuccinate lyase, ARG arginase, AgM agmatinase, Ure urease, OdC ornithine decarboxylase, OCD ornithin cyclodeaminase.
